MNXR150868: dammarenediol 12-hydroxylase

Reaction: dammarenediol-II (MNXM4560) + a reduced flavin (MNXM728238) + O2 (MNXM735438) = (20S)-protopanaxadiol (MNXM727267) + an oxidized flavin (MNXM729100) + H2O (WATER)
Not balanced or not checked.
Compounds:
- dammarenediol-II (MNXM4560; chebi:62416), C30H52O2, charge 0, SMILES CC(C)=CCC[C@](C)(O)[C@H]1CC[C@]2(C)[C@@H]1CC[C@@H]1[C@@]3(C)CC[C@H](O)C(C)(C)[C@@H]3CC[C@]12C
- a reduced flavin (MNXM728238; chebi:62787), C12H11N4O2*, charge 0, SMILES [*]N1C2=CC(C)=C(C)C=C2NC2=C1NC(=O)NC2=O
- O2 (MNXM735438; chebi:15379), O2, charge 0, SMILES O=O
- (20S)-protopanaxadiol (MNXM727267; chebi:75950), C30H52O3, charge 0, SMILES CC(C)=CCC[C@](C)(O)[C@H]1CC[C@]2(C)[C@@H]1[C@H](O)C[C@@H]1[C@@]3(C)CC[C@H](O)C(C)(C)[C@@H]3CC[C@]12C
- an oxidized flavin (MNXM729100; chebi:60531), C12H8N4O2*, charge -1, SMILES [*]N1C2=CC(C)=C(C)C=C2N=C2C(=O)[N-]C(=O)N=C21
- H2O (WATER; mnx:WATER), H2O, charge 0, SMILES [H]O[H]
EC numbers: 1.14.14.120 (dammarenediol 12-hydroxylase)

The same reaction in each source database:
- MetaCyc RXN-14975: dammarenediol II + a reduced [NADPH-hemoprotein reductase] + dioxygen => (20S)-protopanaxadiol + an oxidized [NADPH-hemoprotein reductase] + H2O
